MNXR101476: 5,10-Methenyltetrahydrofolate uptake carrier, glyoxysome

Reaction: (6R)-5,10-methenyltetrahydrofolate [side 1] = (6R)-5,10-methenyltetrahydrofolate [side 2]
Mass and charge balanced. Transport between compartments.

The same reaction in each source database:
- BiGG METHFtx (5,10-Methenyltetrahydrofolate uptake carrier, glyoxysome): H+ [peroxisome] + 5,10-Methenyltetrahydrofolate [peroxisome] = 5,10-Methenyltetrahydrofolate [cytosol]
- ModelSEED rxn34467 (5,10-Methenyltetrahydrofolate uptake carrier, glyoxysome; 5,10-Methenyltetrahydrofolate uptake carrier; R_METHFtx): 5-10-Methenyltetrahydrofolate [inside] = 5-10-Methenyltetrahydrofolate [outside]
- ModelSEED rxn39243 (5,10-Methylenyltetrahydrofolate Transport; 5,10-Methenyltetrahydrofolate uptake carrier; 5,10-MethylenylTHF Trns): 5-10-Methenyltetrahydrofolate [inside] = 5-10-Methenyltetrahydrofolate [outside]
